# S-(hydroxymethyl)mycothiol:NAD+ oxidoreductase
KEGG reaction R09129

## Equation
S-(Hydroxymethyl)mycothiol + NAD+ <=> S-Formylmycothiol + NADH + H+

## Compounds
  NAD+ (C00003, C21H28N7O14P2)
  NADH (C00004, C21H29N7O14P2)
  H+ (C00080, H)
  S-Formylmycothiol (C06718, C18H30N2O13S)
  S-(Hydroxymethyl)mycothiol (C18235, C18H32N2O13S)

## Substrate-product pairs
  NAD+ / NADH (RC00001)
  S-Formylmycothiol / S-(Hydroxymethyl)mycothiol (RC01715)

## Enzymes
  1.2.1.67 vanillin dehydrogenase (EC 1.1.1.306)

## Orthologs
  S-(hydroxymethyl)mycothiol dehydrogenase (K00153)

## Cross-references
  RHEA: 28505
